Organism: Saccharomyces cerevisiae S288C
Source: YeastPathways SGD 22.5

Reaction steps:
1. coenzyme A + a [pyruvate dehydrogenase E2 protein] N6-S-acetyldihydrolipoyl-L-lysine => acetyl-CoA + a [pyruvate dehydrogenase E2 protein] N6-dihydrolipoyl-L-lysine (EC 2.3.1.12)
   enzyme: enzyme-dihydrolipoyllysine acetyltransferase, encoded by LAT1 (YNL071W)
   follows step 3
2. a [pyruvate dehydrogenase E2 protein] N6-dihydrolipoyl-L-lysine + NAD+ => a [pyruvate dehydrogenase E2 protein] N6-lipoyl-L-lysine + NADH + H+ (EC 1.8.1.4)
   enzyme: dihydrolipoamide dehydrogenase, encoded by LPD1 (YFL018C)
3. pyruvate + a [pyruvate dehydrogenase E2 protein] N6-lipoyl-L-lysine + H+ => a [pyruvate dehydrogenase E2 protein] N6-S-acetyldihydrolipoyl-L-lysine + CO2 (EC 1.2.4.1)
   enzyme: pyruvate dehydrogenase, encoded by PDB1 (YBR221C) + PDA1 (YER178W); evidence: PMID 9123965

Genes (4): LAT1, LPD1, PDB1, PDA1

Pathway name: pyruvate decarboxylation to acetyl CoA

Identifier: PYRUVDEHYD-PWY
Synonyms: pyruvate dehydrogenase complex; acetyl-CoA biosynthesis I (pyruvate dehydrogenase complex); pyruvic acid decarboxylation to acetyl CoA
Pathway class: Acetyl-CoA Biosynthesis; Carboxylic Acid Degradation
Evidence: experimental
References: PMID 9123965

Summary:
The overall conversion of pyruvate to acetyl-CoA is catalyzed by the multienzyme pyruvate dehydrogenase complex. The pyruvate dehydrogenase complex is composed of: pyruvate dehydrogenase (E1α subunit (Pda1p) and E1β subunit (Pdb1p)), dihydrolipoyllysine-residue acetyltransferase (E2 subunit (Lat1p)), and dihydrolipoyl dehydrogenase (E3 subunit (Lpd1p)). A fifth subunit (Protein X (Pdx1p)) of the pyruvate dehydrogenase complex links Lat1p to Lpd1p.
